Pathway figure: Targeting Wnt signaling at the neuroimmune interface for dopaminergic neuroprotection/repair in Parkinson’s disease
Paper: Targeting Wnt signaling at the neuroimmune interface for dopaminergic neuroprotection/repair in Parkinson’s disease. Francesca L’Episcopo, et al. J Mol Cell Biol. ;6(1):13-26. PMC4061726, Figure 1
Possible Homo sapiens genes, matched automatically to the figure's text: ROR2, RYK, APC, CDC42, RHOA, LEF1, LRP5, LGR4, LGR5, LGR6

Caption: (A) In canonical Wnt/β-catenin pathway, binding of Wnts (‘Wnt on’) to a receptor complex composed of Fzd and LRP family members inhibits the APC/GSK-3β destruction complex and blockade of β-catenin (β-cat) by GSK-3β. β-cat then accumulates in the cytoplasm and translocates to the nucleus where it regulates target gene expression with TCF/LEF family of transcription factors. In the absence of Wnt ligand (‘Wnt off’), β-cat is targeted for proteolytic degradation by the APC/GSK-3β destruction complex. The proteins Norrin and R-spondin (Rspo) are unrelated to Wnt and act as Wnt agonists, whereas Dkk1, Wif, and sFRPs act as antagonists. (B) In noncanonical Wnt/Ca2+pathway, the binding of Wnts promotes Fzd-mediated activation of G proteins, leading to the release of Ca2+ from intracellular stores and consequent activation of Ca2+-dependent effector molecules. Several Ca2+-sensitive targets, i.e. PKC, CamKII, and calcineurin, have been identified downstream of the Wnt/Ca2+pathway. Targets of the Wnt/Ca2+pathway appear to interact with the Wnt/β-catenin pathway at multiple points. Additionally, Fzd receptors in association with Kny, Ror2, or Ryk receptors can activate JNK, promoting target gene expression through AP-1. In noncanonical Wnt/PCP pathway, the binding of Wnts activates RhoA/B, Cdc42, or Rac1. Dvl activates Rac1, which can activate JNK to signal through the NFAT pathway.
